EC 2.1.1.28: phenylethanolamine N-methyltransferase (BRENDA) (part 1 of 3)
Reaction: S-adenosyl-L-methionine + phenylethanolamine = S-adenosyl-L-homocysteine + N-Methylphenylethanolamine
Class: Transferases > Transferring one-carbon groups > Methyltransferases
Synonyms: hPNMT, methyltransferase, noradrenaline N-, NMT, noradrenalin methyltransferase, noradrenalin N-methyltransferase, noradrenaline N-methyltransferase, norepinephrin N-methyltransferase, norepinephrine methyltransferase, norepinephrine N-methyltransferase, phenethanolamine methyltransferase, phenethanolamine N-methyltransferase, PNMT
BRENDA pathways: catecholamine biosynthesis
KEGG pathways: Tyrosine metabolism
MetaCyc pathways: catecholamine biosynthesis; noradrenaline and adrenaline degradation

Axelrod, J. Purification and properties of phenylethanolamine-N-methyltransferase (1962), J. Biol. Chem., 237, 1657-1660.
Organisms: Bos taurus, Cavia porcellus, Felis catus, Macaca mulatta, Oryctolagus cuniculus, Rattus norvegicus
Substrates and products: 3,4-dichlorophenylethanolamine + S-adenosyl-L-methionine -> N-methyl-3,4-dichlorophenylethanolamine + S-adenosyl-L-homocysteine [Oryctolagus cuniculus, Macaca mulatta]; 3,4-dichlorophenylethylenediamine + S-adenosyl-L-methionine -> ? + S-adenosyl-L-homocysteine [Macaca mulatta]; 3,4-dihydroxynorephedrine + S-adenosyl-L-methionine -> 3,4-dihydroxyephedrine + S-adenosyl-L-homocysteine (18% of the activity with normetanephrine) [Macaca mulatta]; 3-chloro-4-hydroxyphenylethanolamine + S-adenosyl-L-methionine -> ? + S-adenosyl-L-homocysteine [Macaca mulatta]; 4-hydroxynorephedrine + S-adenosyl-L-methionine -> 4-hydroxyephedrine + S-adenosyl-L-homocysteine (18% of the activity with normetanephrine) [Macaca mulatta]; D-norepinephrine + S-adenosyl-L-methionine -> epinephrine + S-adenosyl-L-homocysteine [Oryctolagus cuniculus]; D-norepinephrine + S-adenosyl-L-methionine -> epinephrine + S-adenosyl-L-homocysteine (15% of the activity with normetanephrine) [Macaca mulatta]; DL-m-hydroxyphenylethanolamine + S-adenosyl-L-methionine -> neosynephrine + S-adenosyl-L-homocysteine (60% of the activity with normetanephrine) [Macaca mulatta]; DL-neo-synephrine + S-adenosyl-L-methionine -> 3-hydroxy-alpha-[(dimethylamine)methyl]benzenemethanol + S-adenosyl-L-homocysteine (20% of the activity with normetanephrine) [Macaca mulatta]; DL-octopamine + S-adenosyl-L-methionine -> ? + S-adenosyl-L-homocysteine (18% of the activity with normetanephrine) [Macaca mulatta]; L-norephedrine + S-adenosyl-L-methionine -> ephedrine + S-adenosyl-L-homocysteine (14% of the activity with normetanephrine) [Macaca mulatta]; L-norepinephrine + S-adenosyl-L-methionine -> epinephrine + S-adenosyl-L-homocysteine [Oryctolagus cuniculus]; L-norepinephrine + S-adenosyl-L-methionine -> epinephrine + S-adenosyl-L-homocysteine (21% of the activity with normetanephrine) [Macaca mulatta]; normetanephrine + S-adenosyl-L-methionine -> metanephrine + S-adenosyl-L-homocysteine [Bos taurus, Macaca mulatta]; phenylethanolamine + S-adenosyl-L-methionine -> N-methylphenylethanolamine + S-adenosyl-L-homocysteine [Bos taurus, Oryctolagus cuniculus]; phenylethanolamine + S-adenosyl-L-methionine -> N-methylphenylethanolamine + S-adenosyl-L-homocysteine (72% of the activity with normetanephrine) [Macaca mulatta]
Inhibitors (-): PCMB [Bos taurus, Rattus norvegicus]; PCMB (0.01 mM, complete inhibition) [Macaca mulatta]
KM: 0.05 mM for normetanephrine [Macaca mulatta]
Source tissue: adrenal gland [Rattus norvegicus, Bos taurus, Oryctolagus cuniculus]; adrenal gland (adrenal medulla has considerably more activity than the cortex) [Macaca mulatta]; adrenal medulla [Bos taurus, Macaca mulatta]; heart [Rattus norvegicus]; heart (weak activity) [Oryctolagus cuniculus, Macaca mulatta]
pH optimum: 7.5-8.2 (phosphate buffer) [Macaca mulatta]; 8-9 (Tris buffer) [Macaca mulatta]
Storage: -10°C, stable for at least 1 month [Macaca mulatta]

Connett, R.J.; Kirshner, N. Purification and properties of bovine phenylethanolamine N-methyltransferase (1970), J. Biol. Chem., 245, 329-334.
Organisms: Bos taurus
Reaction and mechanism: S-adenosyl-L-methionine + phenylethanolamine = S-adenosyl-L-homocysteine + N-methylphenylethanolamine (random binding mechanism with a kinetically preferred order of binding where S-adenosyl-L-methionine is the preferred first substrate)
Substrates and products: normetanephrine + S-adenosyl-L-methionine -> metanephrine + S-adenosyl-L-homocysteine
Inhibitors (-): p-hydroxymercuribenzoate (0.00001 mM, 75% loss of activity)
Source tissue: adrenal medulla
Molecular weight: 38000 Da (sucrose density gradient centrifugation)
pH optimum: 7.9 (Tris or borate buffer)
Thermal stability: presence of 2.5 mM normetanephrine has no effect on the heat denaturation, 1 mM S-adenosyl-L-methionine decreases the rate of inactivation; 39 °C (stable for at least 50 min); 45 °C (activity is rapidly destroyed)

Lee, H.S.; Schulz, A.R.; Fuller, R.W. Isolation of multiple forms of rabbit-adrenal norepinephrine N-methyltransferase (1974), Arch. Biochem. Biophys., 163, 735-741.
Organisms: Oryctolagus cuniculus
Substrates and products: 3,4-dichlorophenylethylenediamine + S-adenosyl-L-methionine -> ? + S-adenosyl-L-homocysteine; D-norepinephrine + S-adenosyl-L-methionine -> epinephrine + S-adenosyl-L-homocysteine; L-norepinephrine + S-adenosyl-L-methionine -> epinephrine + S-adenosyl-L-homocysteine; phenylethanolamine + S-adenosyl-L-methionine -> N-methylphenylethanolamine + S-adenosyl-L-homocysteine
Inhibitors (-): 3,4-Dichlorophenylethanolamine (substrate inhibition); 3,4-dichlorophenylethylenediamine (substrate inhibition); D-norepinephrine (substrate inhibition); L-norepinephrine (substrate inhibition); S-adenosyl-L-methionine (substrate inhibition)
Ki: 0.0124 mM for S-adenosyl-L-methionine (enzyme form H-2, substrate inhibition); 0.0894 mM for S-adenosyl-L-methionine (enzyme form H-1, substrate inhibition); 0.109 mM for D-norepinephrine (enzyme form H-2, substrate inhibition); 0.165 mM for L-norepinephrine (enzyme form H-1, substrate inhibition); 0.508 mM for 3,4-Dichlorophenylethanolamine (enzyme form H-2, substrate inhibition); 0.631 mM for L-norepinephrine (enzyme form H-2, substrate inhibition); 0.909 mM for 3,4-Dichlorophenylethanolamine (enzyme form H-1, substrate inhibition); 1.138 mM for 3,4-dichlorophenylethylenediamine (enzyme form H-2, substrate inhibition); 1.522 mM for 3,4-dichlorophenylethylenediamine (enzyme form H-1, substrate inhibition); 8.298 mM for D-norepinephrine (enzyme form H-1, substrate inhibition)
KM: 0.00132 mM for 3,4-Dichlorophenylethanolamine (enzyme form H-2); 0.00159 mM for 3,4-Dichlorophenylethanolamine (enzyme form H-1); 0.00543 mM for S-adenosyl-L-methionine (enzyme form H-1); 0.012 mM for 3,4-dichlorophenylethylenediamine (enzyme form H-2); 0.0131 mM for 3,4-dichlorophenylethylenediamine (enzyme form H-1); 0.0149 mM for S-adenosyl-L-methionine (enzyme form H-2); 0.0297 mM for D-norepinephrine (enzyme form H-1); 0.0299 mM for L-norepinephrine (enzyme form H-2); 0.0428 mM for L-norepinephrine (enzyme form H-1); 0.109 mM for D-norepinephrine (enzyme form H-2); 0.226 mM for phenylethanolamine (enzyme form H-2); 0.244 mM for phenylethanolamine (enzyme form H-1)
Source tissue: adrenal gland
Molecular weight: 37000 Da (gel filtration)
Purification: enzyme form H-1 and H-2

Pohorecky, L.A.; Baliga, B.S. Purification and properties of rat adrenal phenylethanolamine-N-methyl transferase (1973), Arch. Biochem. Biophys., 156, 703-711.
Organisms: Bos taurus, Rattus norvegicus
Inhibitors (-): 2,5-Dimethyl-1-aminobenzimidazole [Bos taurus, Rattus norvegicus]; epinephrine [Bos taurus, Rattus norvegicus]; norepinephrine (at high concentrations) [Rattus norvegicus]; octopamine (at high concentrations) [Rattus norvegicus]; PCMB [Bos taurus, Rattus norvegicus]; phenylethanolamine (at high concentrations) [Rattus norvegicus]; tyramine (at high concentrations) [Rattus norvegicus]
Source tissue: adrenal gland [Rattus norvegicus, Bos taurus]
pH optimum: 8 [Rattus norvegicus]
Thermal stability: 60 °C (5 min, littel activity remains) [Rattus norvegicus]

Lee, H.S.; Schulz, A.R.; Fuller, R.W. Isolation and purification of rabbit adrenal norephinephrine N-methyl transferase isozymes (1978), Arch. Biochem. Biophys., 185, 222-227.
Organisms: Oryctolagus cuniculus
Substrates and products: norepinephrine + S-adenosyl-L-methionine -> epinephrine + S-adenosyl-L-homocysteine
Specific activity: 9.42 µmol/min/mg (enzyme form E-5 from young rabbit); 11.5 µmol/min/mg (enzyme form E-5 from adult); 35.9 µmol/min/mg (enzyme form E-1 from young rabbit); 51.6 µmol/min/mg (enzyme form E-1 from adult); 53.5 µmol/min/mg (enzyme form E-4 from young rabbit); 89.4 µmol/min/mg (enzyme form E-4 from adult); 175 µmol/min/mg (enzyme form E-3 from young rabbit); 188 µmol/min/mg (enzyme form E-2 from adult)
Source tissue: adrenal gland
Subunits: monomer (1 * 35000, enzyme form E-3, SDS-PAGE); monomer (1 * 40000, enzyme form E-1, SDS-PAGE)
Molecular weight: 35000 Da (1 * 35000, enzyme form E-3, SDS-PAGE); 40000 Da (1 * 40000, enzyme form E-1, SDS-PAGE)
Purification: 5 charge isoenzymes: E-1, E-2, E-3, E-4, E-5

Lee, H.S.; Schulz, A.R.; Fuller, R.W. The interaction of rabbit adrenal norepinephrine N-methyl transferase isozymes with substrates (1978), Arch. Biochem. Biophys., 185, 228-238.
Organisms: Oryctolagus cuniculus
Substrates and products: norepinephrine + S-adenosyl-L-methionine -> epinephrine + S-adenosyl-L-homocysteine
Inhibitors (-): norepinephrine (4 distinct substrate inhibition patterns: enzyme form E1 is not subject to substrate inhibition, isoenzyme E-2 is inhibited by S-adenosyl-L-methionine and norepinephrine, isoenzyme E-3 and E-4 are inhibited by norepinephrine only, isoenzyme E5 is inhibited only by S-adenosyl-L-methionine); S-adenosyl-L-methionine (4 distinct substrate inhibition patterns: enzyme form E1 is not subject to substrate inhibition, isoenzyme E-2 is inhibited by S-adenosyl-L-methionine and norepinephrine, isoenzyme E-3 and E-4 are inhibited by norepinephrine only, isoenzyme E5 is inhibited only by S-adenosyl-L-methionine)
Source tissue: adrenal gland

Lee, H.S.; Schulz, A.R.; Fuller, R.W. Product inhibition studies and the reaction sequence of rabbit adrenal norepinephrine N-methyl transferase isozymes (1978), Arch. Biochem. Biophys., 185, 239-250.
Organisms: Oryctolagus cuniculus
Reaction and mechanism: S-adenosyl-L-methionine + phenylethanolamine = S-adenosyl-L-homocysteine + N-methylphenylethanolamine (ordered sequential reaction)
Substrates and products: L-norepinephrine + S-adenosyl-L-methionine -> epinephrine + S-adenosyl-L-homocysteine; norepinephrine + S-adenosyl-L-methionine -> epinephrine + S-adenosyl-L-homocysteine
Inhibitors (-): epinephrine (isoenzyme E2, noncompetitive inhibitor of S-adenosyl-L-methionine); S-adenosylhomocysteine
Source tissue: adrenal gland

Harralson, J.D.; Brown, F.C. Phenylethanolamine-N-methyltransferase:alcohol and the mechanism of action (1983), Arch. Biochem. Biophys., 221, 354-360.
Organisms: Bos taurus
Substrates and products: phenylethanolamine + S-adenosyl-L-methionine -> N-methylphenylethanolamine + S-adenosyl-L-homocysteine
Inhibitors (-): methanol (at nonsaturating concentrations of phenylethanolamine, methanol inhibits in a competitive fashion. With respect to S-adenosyl-L-methionine inhibition by methanol is noncompetitive)
Source tissue: adrenal gland

Hurst, J.H.; Guchhait, R.B.; Billingsley, M.L.; Stolk, J.M.; Lovenberg, W. Phenylethanolamine N-methyltransferase: notes on its purification from bovine adrenal medulla and separation from protein carboxymethyltransferase (1983), Biochem. Biophys. Res. Commun., 112, 1061-1068.
Organisms: Bos taurus
Specific activity: 0.00658 µmol/min/mg
Source tissue: adrenal medulla
Molecular weight: 34000 Da (gel filtration)

Fuller, R.W. Norepinephrine N-methyltransferase from rabbit adrenal glands (1987), Methods Enzymol., 142, 655-660.
Organisms: Oryctolagus cuniculus
Natural substrates and products: terminal enzyme in the biosynthetic pathway for epinephrine
Substrates and products: 2-hydroxyphenylethanolamine + S-adenosyl-L-methionine -> ? + S-adenosyl-L-homocysteine (i.e. o-octopamine); 3,4-dichlorophenyl ethanolamine + S-adenosyl-L-methionine -> ? + S-adenosyl-L-homocysteine; 3,4-dichlorophenylethanolamine + S-adenosyl-L-methionine -> N-methyl-3,4-dichlorophenylethanolamine + S-adenosyl-L-homocysteine; 3-chloro-4-hydroxyphenylethanolamine + S-adenosyl-L-methionine -> ? + S-adenosyl-L-homocysteine; 3-hydroxyphenylethanolamine + S-adenosyl-L-methionine -> N-methyl-m-octopamine + S-adenosyl-L-homocysteine (i.e. m-octopamine); 4-hydroxyphenylethanolamine + S-adenosyl-L-methionine -> ? + S-adenosyl-L-homocysteine (i.e. octopamine); norepinephrine + S-adenosyl-L-methionine -> epinephrine + S-adenosyl-L-homocysteine; normetanephrine + S-adenosyl-L-methionine -> metanephrine + S-adenosyl-L-homocysteine (i.e. 3-methoxy-4-hydroxyphenylethanolamine); phenylethanolamine + S-adenosyl-L-methionine -> N-methylphenylethanolamine + S-adenosyl-L-homocysteine
Inhibitors (-): 2-chlorophenylethanolamine; 2-fluorophenylethanolamine; 3,4-Dichlorophenylethanolamine; 3,4-dihydroxyphenylethanolamine; 3-bromophenylethanolamine; 4-bromophenylethanolamine; 4-fluorophenylethanolamine; 4-hydroxyphenylethanolamine; epinephrine; S-adenosylhomocysteine
Ki: 0.054 mM for epinephrine
KM: 0.0008 mM for 3,4-Dichlorophenylethanolamine; 0.0024 mM for 3-chloro-4-hydroxyphenylethanolamine; 0.013 mM for 3,4-dihydroxyphenylethanolamine; 0.017 mM for 4-hydroxyphenylethanolamine; 0.077 mM for phenylethanolamine; 0.089 mM for 3-hydroxyphenylethanolamine; 0.366 mM for 3-methoxy-4-hydroxy-phenylethanolamine; 0.676 mM for 2-hydroxyphenylethanolamine
Source tissue: adrenal gland

Fuller, R.W.; Hemrick, S.K. m-Octopamine as a substrate for norepinephrine n-methyltransferase (1980), IRCS Med. Sci. Libr. Compend., 8, 284.
Organisms: Oryctolagus cuniculus
Substrates and products: 3-hydroxyphenylethanolamine + S-adenosyl-L-methionine -> N-methyl-m-octopamine + S-adenosyl-L-homocysteine; L-norepinephrine + S-adenosyl-L-methionine -> epinephrine + S-adenosyl-L-homocysteine; norepinephrine + S-adenosyl-L-methionine -> epinephrine + S-adenosyl-L-homocysteine
KM: 0.015 mM for L-norepinephrine; 0.089 mM for m-octopamine

Fuller, R.W.; Nagarajan, R. Inhibition of methyltransferases by some new analogs of S-adenosylhomocysteine (1978), Biochem. Pharmacol., 27, 1981-1983.
Organisms: Oryctolagus cuniculus
Substrates and products: norepinephrine + S-adenosyl-L-methionine -> epinephrine + S-adenosyl-L-homocysteine
Inhibitors (-): sinefungin
Source tissue: adrenal gland

Park, D.H.; Wessel, T.; Baker, H.; Joh, T.H.; Samanta, H. Characterization of recombinant bovine phenylethanolamine N-methyltransferase expressed in a mouse C127 cell line (1991), Mol. Brain Res., 10, 213-218.
Organisms: Bos taurus
Source tissue: adrenal gland
Cloning: expressed in a mouse C127 cell line

Wong, D.L.; Yamasaki, L.; Ciaranello, R.D. Characterization of the isozymes of bovine adrenal medullary phenylethanolamine N-methyltransferase (1987), Brain Res., 410, 32-44.
Organisms: Bos taurus
Inhibitors (-): S-adenosylhomocysteine (competitive)
Source tissue: adrenal medulla
Post-translational modification: no glycoprotein (enzyme contains no carbohydrate)
Purification: at least 4 active charged isoenzymes

Padbury, J.F.; Lam, R.W.; Hobel, C.J.; Fisher, D.A. Identification and partial purification of phenylethanolamine N-methyl transferase in the developing ovine lung (1983), Pediatr. Res., 17, 362-367.
Organisms: Ovis aries
Natural substrates and products: terminal enzyme in epinephrine biosynthesis
Source tissue: brown adipose tissue (low activity); lung; myometrium (low activity)

Fuller, R.W.; Hemrick, S.K. Properties of norepinephrine N-methyltransferase from pigeon brain (1979), Pharmacol. Biochem. Behav., 11, 563-566.
Organisms: Columba livia
Substrates and products: L-norepinephrine + S-adenosyl-L-methionine -> epinephrine + S-adenosyl-L-homocysteine
KM: 0.024 mM for S-adenosyl-L-methionine; 0.101 mM for L-norepinephrine
Source tissue: brain

Fuller, R.W.; Molloy, B.B. Inhibition in vitro of norepinephrine N-methyltransferase by 2-aminotetralins, analogs of phenylethylamines with rigid conformation (1977), Biochem. Pharmacol., 26, 446-447.
Organisms: Oryctolagus cuniculus
Substrates and products: norepinephrine + S-adenosyl-L-methionine -> epinephrine + S-adenosyl-L-homocysteine
Inhibitors (-): 2-Aminotetralin (most effective inhibitor); 3,4-dichloroamphetamine; 5,6-Dichloro-2-aminotetralin (0.00093 mM, 50% inhibition, competitive with norepinephrine as substrate)
Ki: 0.00027 mM for 5,6-Dichloro-2-aminotetralin
Source tissue: adrenal gland

Hoffman, A.R.; Ciaranello, R.D.; Axelrod, J. Substrate and inhibitor kinetics of bovine phenylethanolamine-N-methyltransferase (1975), Biochem. Pharmacol., 24, 544-546.
Organisms: Bos taurus
Substrates and products: dopamine + S-adenosyl-L-methionine -> ? + S-adenosyl-L-homocysteine; epinephrine + S-adenosyl-L-methionine -> ? + D-adenosylhomocysteine; norepinephrine + S-adenosyl-L-methionine -> epinephrine + S-adenosyl-L-homocysteine; phenylethanolamine + S-adenosyl-L-methionine -> N-methylphenylethanolamine + S-adenosyl-L-homocysteine
Inhibitors (-): dopamine (competitive inhibition with respect to phenylethanolamine); epinephrine (noncompetitive with normetanephrine as substrate); norepinephrine (noncompetitive inhibition with phenylethanolamine as substrate, competitive inhibition with normetanephrine as substrate); Phenylethylamine (competitive inhibition with respect to phenylethanolamine)
Ki: 0.0059 mM for norepinephrine (noncompetitive with phenylethanolamine); 3.6 mM for Phenylethylamine (competitive with phenylethanolamine); 8 mM for dopamine (competitive with phenylethanolamine)
Source tissue: adrenal gland; adrenal medulla

Cubeddu, L.; Gimenez, M.; Goldstein, D.J. Inhibition of phenylethanolamine-N-methyltransferase by human cerebrospinal fluid - a sodium chloride effect (1976), Biochem. Pharmacol., 25, 2537-2538.
Organisms: Bos taurus
Inhibitors (-): human cerebrospinal fluid

Begun, J.; McLeish, M.J.; Caine, J.M.; Palant, E.; Grunewald, G.L.; Martin, J.L. Crystallization of PNMT, the adrenaline-synthesizing enzyme, is critically dependent on a high protein concentration (2002), Acta Crystallogr. Sect. D, 58, 314-315.
Organisms: Homo sapiens
Crystal structure: crystallized in complex with an inhibitor and the cofactor product S-adenosyl-L-homocysteine using hanging-drop technique with PEG 6000 and lithium chloride as precipitant

Warthan, M.D.; Freeman, J.G.; Loesser, K.E.; Lewis, C.W.; Hong, M.; Conway, C.M.; Stewart, J.K. Phenylethanolamine N-methyltransferase expression in mouse thymus and spleen (2002), Brain Behav. Immun., 16, 493-499.
Organisms: Mus musculus
Protein: Pnmt (P40935)
Source tissue: brain stem; barely detectable in the spleen; thymus

Kaneda, N.; Hikita, K.; Naruse, Y.; Fukuo, T.; Matsubara, K.; Nagatsu, T. Identification of the essential cysteinyl residue located in the active site of human phenylethanolamine N-methyltransferase (1998), Biochem. Biophys. Res. Commun., 249, 405-409.
Organisms: Homo sapiens
Substrates and products: norepinephrine + S-adenosyl-L-methionine -> epinephrine + S-adenosyl-L-homocysteine
KM: Km-value of mutant enzymes; 0.0184 mM for norepinephrine (wild-type enzyme); 0.0194 mM for S-adenosyl-L-methionine (wild-type enzyme)
Variants: C131S (mutant enzyme shows similar KM-values and maximal velocity to those of the wild-type enzyme); C139S (mutant enzyme shows similar KM-values and maximal velocity to those of the wild-type enzyme); C183S (mutant enzyme shows markedly reduced enzyme activity with less than 3% of the maximal activity of the wild-type enzyme, and ca. sixfold increased apparent KM-value for both substrates); C48S (mutant enzyme shows similar KM-values and maximal velocity to those of the wild-type enzyme); C60S (mutant enzyme shows similar KM-values and maximal velocity to those of the wild-type enzyme); C91S (mutant enzyme shows similar KM-values and maximal velocity to those of the wild-type enzyme)
Cloning: expression of wild-type enzyme and mutant enzymes in Escherichia coli

Ebert, S.N.; Baden, J.M.; Mathers, L.H.; Siddall, B.J.; Wong, D.L. Expression of phenylethanolamine N-methyltransferase in the embryonic rat heart (1996), J. Mol. Cell. Cardiol., 28, 1653-1658.
Organisms: Rattus norvegicus
Natural substrates and products: final enzyme in the pathway for epinephrine biosynthesis
Source tissue: embryo (heart); heart (transient developmental burst in enzyme expression in the embryonic rat heart from E9.5 to E13.0)
Application: analysis (enzyme serves as a marker for tissues and cells producing epinephrine)

Gearhart, D.A.; Neafsey, E.J.; Collins, M.A. Phenylethanolamine N-methyltransferase has beta-carboline 2N-methyltransferase activity: hypothetical relevance to Parkinson's disease (2002), Neurochem. Int., 40, 611-620.
Organisms: Homo sapiens
Natural substrates and products: 9-methylnorharman + S-adenosyl-L-methionine -> ? + S-adenosyl-L-homocysteine (PNMT catalyzes the 2N-methylation of beta-carbolines, forming 2N-methylated beta-carbolinium cations, which are structural and functional analogs of the Parkinsonian-inducing toxin MPP+)
Substrates and products: 9-methylnorharman + S-adenosyl-L-methionine -> ? + S-adenosyl-L-homocysteine (2N-methylation)
Inhibitors (-): LY134046 (selective inhibitor, IC50: 0.0019 mM)
IC50: 0.0019 mM for LY134046 (selective inhibitor, IC50: 0.0019 mM)
Source tissue: adrenal medulla

Senthilkumaran, B.; Joy, K.P. Changes in hypothalamic catecholamines, dopamine-beta-hydroxylase, and phenylethanolamine-N-methyltransferase in the catfish Heteropneustes fossilis in relation to season, raised photoperiod and temperature, ovariectomy, and estradiol-17beta replacement (1995), Gen. Comp. Endocrinol., 97, 121-134.
Organisms: Heteropneustes fossilis
Source tissue: PNMT activity is low in the resting phase and increases to the peak in the prespawning and spawning phases. Maintenance of the fish under long photoperiods and high temperature stimulates activity

Grunewald, G.L.; Caldwell, T.M.; Li, Q.; Slavica, M.; Criscione, K.R.; Borchardt, R.T.; Wang, W. Synthesis and biochemical evaluation of 3-fluoromethyl-1,2,3, 4-tetrahydroisoquinolines as selective inhibitors of phenylethanolamine N-methyltransferase versus the alpha(2)-adrenoceptor (1999), J. Med. Chem., 42, 3588-3601.
Organisms: Bos taurus
Inhibitors (-): 3-fluoromethyl-7-(N-benzylaminosulfonyl)-1,2,3,4-tetrahydrosioquinoline; 3-fluoromethyl-7-(N-methylaminosulfonyl)-1,2,3,4-tetrahydroisoquinoline; 3-fluoromethyl-7-aminosulfonyl-1,2,3,4-tetrahydroisoquinoline; 3-fluoromethyl-7-azido-1,2,3,4-tetrahydrosioquinoline; 3-fluoromethyl-7-bromo-1,2,3,4-tetrahydroisoquinoline; 3-fluoromethyl-7-cyano-1,2,3,4-tetrahydroisoquinoline; 3-fluoromethyl-7-iodo-1,2,3,4-tetrahydroisoquinoline; 3-fluoromethyl-7-isothiocyanato-1,2,3,4-tetrahydroisoquinoline; 3-fluoromethyl-7-methanesulfonyl-1,2,3,4-tetrahydroisoquinoline; 3-fluoromethyl-7-nitro-1,2,3,4-tetrahydroisoquinoline; 3-fluoromethyl-7-trifluoromethyl-1,2,3,4-tetrahydroisoquinoline; 3-fluoromethyl-7-[N-(4-chlorophenyl)aminosulfonyl]-1,2,3,4-tetrahydroisoquinoline
Ki: 0.00021 mM for 3-fluoromethyl-7-iodo-1,2,3,4-tetrahydroisoquinoline; 0.00032 mM for 3-fluoromethyl-7-trifluoromethyl-1,2,3,4-tetrahydroisoquinoline; 0.00057 mM for 3-fluoromethyl-7-isothiocyanato-1,2,3,4-tetrahydroisoquinoline; 0.00064 mM for 3-fluoromethyl-7-bromo-1,2,3,4-tetrahydroisoquinoline; 0.00066 mM for 3-fluoromethyl-7-aminosulfonyl-1,2,3,4-tetrahydroisoquinoline; 0.00074 mM for 3-fluoromethyl-7-[N-(4-chlorophenyl)aminosulfonyl]-1,2,3,4-tetrahydroisoquinoline; 0.0011 mM for 3-fluoromethyl-7-cyano-1,2,3,4-tetrahydroisoquinoline; 0.0016 mM for 3-fluoromethyl-7-methanesulfonyl-1,2,3,4-tetrahydroisoquinoline; 0.0017 mM for 3-fluoromethyl-7-azido-1,2,3,4-tetrahydrosioquinoline; 0.0024 mM for 3-fluoromethyl-7-(N-methylaminosulfonyl)-1,2,3,4-tetrahydroisoquinoline; 0.0065 mM for 3-fluoromethyl-7-(N-benzylaminosulfonyl)-1,2,3,4-tetrahydrosioquinoline; 0.54 mM for 3-fluoromethyl-7-nitro-1,2,3,4-tetrahydroisoquinoline
Source tissue: adrenal gland

Grunewald, G.L.; Dahanukar, V.H.; Jalluri, R.K.; Criscione, K.R. Synthesis, biochemical evaluation, and classical and three-dimensional quantitative structure-activity relationship studies of 7-substituted-1,2,3,4-tetrahydroisoquinolines and their relative affinities toward phenylethanolamine N-methyltransferase and the a2-adrenoceptor (1999), J. Med. Chem., 42, 118-134.
Organisms: Bos taurus
Natural substrates and products: enzyme is involved in biosynthesis of epinephrine
Inhibitors (-): 1,2,3,4-tetrahydroisoquinoline-7-carboxylic acid; 7-acetamido-1,2,3,4-tetrahydroisoquinoline; 7-allylsulfonyl-1,2,3,4-tetrahydrosioquinoline; 7-aminocarbonyl-1,2,3,4-tetrahydroisoquinoline; 7-aminomethyl-1,2,3,4-tetrahydroisoquinoline dihydrochloride; 7-benzoyl-1,2,3,4-tetrahydroisoquinoline; 7-benzyl-1,2,3,4-tetrahydroisoquinoline; 7-bromo-N-triphenylmethyl-1,2,3,4-tetrahydroisoquinoline; 7-hydroxymethyl-1,2,3,4-tetrahydroisoquinoline oxalate; 7-iodo-1,2,3,4-tetrahydroisoquinoline; 7-methoxycarbonyl-1,2,3,4-tetrahydroisoquinoline; 7-methylsulfinyl-1,2,3,4-tetrahydroisoquinoline; 7-methylsulfonyl-1,2,3,4-tetrahydroisoquinoline; 7-methylthio-1,2,3,4-tetrahydroisoquinoline; 7-phenylsulfonyl-1,2,3,4-tetrahydroisoquinoline; 7-trichloromethylsulfonyl-1,2,3,4-tetrahydroisoquinoline; 7-trifluoroacetyl-1,2,3,4-tetrahydroisoquinoline; 7-trifluoromethyl-1,2,3,4-tetrahydroisoquinoline; 7-substituted-1,2,3,4-tetrahydroisoquinolines are potent inhibitors, unfortunately, most of these compounds also exhibit a strong affinity for the alpha2-adrenoreceptor
Ki: 0.00018 mM for 7-trifluoromethyl-1,2,3,4-tetrahydroisoquinoline; 0.00029 mM for 7-bromo-N-triphenylmethyl-1,2,3,4-tetrahydroisoquinoline; 0.00037 mM for 7-iodo-1,2,3,4-tetrahydroisoquinoline; 0.00061 mM for 7-methylthio-1,2,3,4-tetrahydroisoquinoline; 0.0013 mM for 7-methylsulfonyl-1,2,3,4-tetrahydroisoquinoline; 0.0013 mM for 7-trichloromethylsulfonyl-1,2,3,4-tetrahydroisoquinoline; 0.0029 mM for 7-benzoyl-1,2,3,4-tetrahydroisoquinoline; 0.0057 mM for 7-trifluoroacetyl-1,2,3,4-tetrahydroisoquinoline; 0.0067 mM for 7-methoxycarbonyl-1,2,3,4-tetrahydroisoquinoline; 0.0098 mM for 7-allylsulfonyl-1,2,3,4-tetrahydrosioquinoline; 0.011 mM for 7-hydroxymethyl-1,2,3,4-tetrahydroisoquinoline oxalate; 0.014 mM for 7-phenylsulfonyl-1,2,3,4-tetrahydroisoquinoline; 0.045 mM for 7-methylsulfinyl-1,2,3,4-tetrahydroisoquinoline; 0.061 mM for 7-benzyl-1,2,3,4-tetrahydroisoquinoline; 0.064 mM for 7-aminocarbonyl-1,2,3,4-tetrahydroisoquinoline; 0.19 mM for 7-acetamido-1,2,3,4-tetrahydroisoquinoline; 0.47 mM for 1,2,3,4-tetrahydroisoquinoline-7-carboxylic acid; 1.9 mM for 7-aminomethyl-1,2,3,4-tetrahydroisoquinoline dihydrochloride
Source tissue: adrenal medulla

Grunewald, G.L.; Caldwell, T.M.; Li, Q.; Criscione, K.R. Synthesis and evaluation of 3-trifluoromethyl-7-substituted-1,2,3, 4-tetrahydroisoquinolines as selective inhibitors of phenylethanolamine N-methyltransferase versus the alpha(2)-adrenoceptor (1999), J. Med. Chem., 42, 3315-3323.
Organisms: Bos taurus
Inhibitors (-): 3-trifluoromethyl-1,2,3,4-tetrahydroisoquinoline; 3-trifluoromethyl-7-bromo-1,2,3,4-tetrahydroisoquinoline; 3-trifluoromethyl-7-cyano-1,2,3,4-tetrahydroisoquinoline; 3-trifluoromethyl-7-nitro-1,2,3,4-tetrahydroisoquinoline; 7-methylsulfonyl-3-trifluoromethyl-1,2,3,4-tetrahydroisoquinoline
Ki: 0.00052 mM for 3-trifluoromethyl-7-bromo-1,2,3,4-tetrahydroisoquinoline; 0.002 mM for 3-trifluoromethyl-7-nitro-1,2,3,4-tetrahydroisoquinoline; 0.013 mM for 3-trifluoromethyl-7-cyano-1,2,3,4-tetrahydroisoquinoline; 0.015 mM for 3-trifluoromethyl-1,2,3,4-tetrahydroisoquinoline; 0.036 mM for 7-methylsulfonyl-3-trifluoromethyl-1,2,3,4-tetrahydroisoquinoline
Source tissue: adrenal gland

Grunewald, G.L.; Dahanukar, V.H.; Ching, P.; Criscione, K.R. Effect of ring size or an additional heteroatom on the potency and selectivity of bicyclic benzylamine-type inhibitors of phenylethanolamine N-methyltransferase (1996), J. Med. Chem., 39, 3539-3546.
Organisms: Bos taurus
Inhibitors (-): (R)-3-methyl-1,2,3,4-tetrahydroisoquinoline; (S)-3-methyl-1,2,3,4-tetrahydroisoquinoline; 2,3,4,5-tetrahydro-1H-2-benzazepine; 2,3,4,5-tetrahydro-5H-1,4-benzodiazepine; 2,3,4,5-tetrahydro-5H-1,4-benzothiazepine; 2,3,4,5-tetrahydro-5H-1,4-benzoxazepine
Ki: 0.00101 mM for (S)-3-methyl-1,2,3,4-tetrahydroisoquinoline; 0.00334 mM for 2,3,4,5-tetrahydro-1H-2-benzazepine; 0.0041 mM for 2,3,4,5-tetrahydro-5H-1,4-benzothiazepine; 0.0212 mM for 2,3,4,5-tetrahydro-5H-1,4-benzoxazepine; 0.028 mM for 2,3,4,5-tetrahydro-5H-1,4-benzodiazepine; 0.0383 mM for (R)-3-methyl-1,2,3,4-tetrahydroisoquinoline
Source tissue: adrenal gland

Grunewald, G.L.; Romero, F.A.; Chieu, A.D.; Fincham, K.J.; Bhat, S.R.; Criscione, K.R. Exploring the active site of phenylethanolamine N-methyltransferase: 3-alkyl-7-substituted-1,2,3,4-tetrahydroisoquinoline inhibitors (2005), Bioorg. Med. Chem., 13, 1261-1273.
Organisms: Homo sapiens
Protein: recombinant enzyme; recombinant enzyme with C-terminal His6 tag
Inhibitors (-): 1,2,3,4-tetrahydroisoquinoline-7-sulfonamide (high selectivity); 3-(fluoromethyl)-1,2,3,4-tetrahydroisoquinoline (little selectivity); 3-(fluoromethyl)-1,2,3,4-tetrahydroisoquinoline-7-sulfonamide (very high selectivity); 3-(fluoromethyl)-7-nitro-1,2,3,4-tetrahydroisoquinoline (high selectivity); 3-(fluoromethyl)-N-(2,2,2-trifluoroethyl)-1,2,3,4-tetrahydroisoquinoline-7-sulfonamide (very high selectivity); 3-butyl-7-nitro-1,2,3,4-tetrahydroisoquinoline (little selectivity); 3-ethyl-1,2,3,4-tetrahydroisoquinoline-7-sulfonamide (moderate selectivity); 3-ethyl-7-nitro-1,2,3,4-tetrahydroisoquinoline (moderate selectivity); 3-ethyl-N-(2,2,2-trifluoroethyl)-1,2,3,4-tetrahydroisoquinoline-7-sulfonamide (moderate selectivity); 3-hydroxyethyl-7-nitro-1,2,3,4-tetrahydroisoquinoline (moderate selectivity); 3-hydroxymethyl-7-nitro-1,2,3,4-tetrahydroisoquinoline (high selectivity); 3-hydroxypropyl-7-nitro-1,2,3,4-tetrahydroisoquinoline (moderate selectivity); 3-isopropyl-7-nitro-1,2,3,4-tetrahydroisoquinoline (little selectivity); 3-methyl-1,2,3,4-tetrahydroisoquinoline (little selectivity); 3-methyl-1,2,3,4-tetrahydroisoquinoline-7-sulfonamide (high selectivity); 3-methyl-7-nitro-1,2,3,4-tetrahydroisoquinoline (high selectivity); 3-methyl-N-(2,2,2-trifluoroethyl)-1,2,3,4-tetrahydroisoquinoline-7-sulfonamide (high selectivity); 3-propyl-1,2,3,4-tetrahydroisoquinoline-7-sulfonamide (high selectivity); 3-propyl-N-(2,2,2-trifluoroethyl)-1,2,3,4-tetrahydroisoquinoline-7-sulfonamide (moderate selectivity); 7-bromo-1,2,3,4-tetrahydroisoquinoline (moderate selectivity); 7-bromo-3-(fluoromethyl)-1,2,3,4-tetrahydroisoquinoline (high selectivity); 7-bromo-3-butyl-1,2,3,4-tetrahydroisoquinoline (little selectivity); 7-bromo-3-ethyl-1,2,3,4-tetrahydroisoquinoline (little selectivity); 7-bromo-3-hydroxyethyl-1,2,3,4-tetrahydroisoquinoline (little selectivity); 7-bromo-3-hydroxymethyl-1,2,3,4-tetrahydroisoquinoline (moderate selectivity); 7-bromo-3-hydroxypropyl-1,2,3,4-tetrahydroisoquinoline (little selcetivity); 7-bromo-3-isopropyl-1,2,3,4-tetrahydroisoquinoline (little selectivity); 7-bromo-3-methyl-1,2,3,4-tetrahydroisoquinoline (moderate selectivity); 7-bromo-3-pentyl-1,2,3,4-tetrahydroisoquinoline (little selectivity); 7-bromo-3-propyl-1,2,3,4-tetrahydroisoquinoline (little selectivity); 7-nitro-1,2,3,4-tetrahydroisoquinoline (little selectivity); 7-nitro-3-pentyl-1,2,3,4-tetrahydroisoquinoline (little selectivity); 7-nitro-3-propyl-1,2,3,4-tetrahydroisoquinoline (moderate selectivity)
Ki: 0.000012 mM for 7-bromo-3-hydroxymethyl-1,2,3,4-tetrahydroisoquinoline (pH 8.0); 0.000017 mM for 7-bromo-3-methyl-1,2,3,4-tetrahydroisoquinoline (pH 8.0, 37°C); 0.000023 mM for 7-bromo-3-(fluoromethyl)-1,2,3,4-tetrahydroisoquinoline (pH 8.0, 37°C); 0.000034 mM for 3-methyl-N-(2,2,2-trifluoroethyl)-1,2,3,4-tetrahydroisoquinoline-7-sulfonamide (pH 8.0, 37°C); 0.000047 mM for 3-hydroxymethyl-7-nitro-1,2,3,4-tetrahydroisoquinoline (pH 8.0); 0.000056 mM for 7-bromo-1,2,3,4-tetrahydroisoquinoline (pH 8.0, 37°C); 0.000072 mM for 3-methyl-7-nitro-1,2,3,4-tetrahydroisoquinoline (pH 8.0, 37°C); 0.000077 mM for 3-methyl-1,2,3,4-tetrahydroisoquinoline-7-sulfonamide (pH 8.0, 37°C); 0.00012 mM for 7-nitro-1,2,3,4-tetrahydroisoquinoline (pH 8.0, 37°C); 0.00012 mM for 3-propyl-1,2,3,4-tetrahydroisoquinoline-7-sulfonamide (pH 8.0, 37°C); 0.00013 mM for 3-(fluoromethyl)-N-(2,2,2-trifluoroethyl)-1,2,3,4-tetrahydroisoquinoline-7-sulfonamide (pH 8.0, 37°C); 0.00015 mM for 3-(fluoromethyl)-7-nitro-1,2,3,4-tetrahydroisoquinoline (pH 8.0, 37°C); 0.00015 mM for 3-(fluoromethyl)-1,2,3,4-tetrahydroisoquinoline-7-sulfonamide (pH 8.0, 37°C); 0.00028 mM for 1,2,3,4-tetrahydroisoquinoline-7-sulfonamide (pH 8.0, 37°C); 0.00035 mM for 7-bromo-3-hydroxyethyl-1,2,3,4-tetrahydroisoquinoline (pH 8.0); 0.00048 mM for 7-bromo-3-ethyl-1,2,3,4-tetrahydroisoquinoline (pH 8.0, 37°C); 0.00048 mM for 7-bromo-3-propyl-1,2,3,4-tetrahydroisoquinoline (pH 8.0, 37°C); 0.00049 mM for 3-ethyl-7-nitro-1,2,3,4-tetrahydroisoquinoline (pH 8.0, 37°C); 0.00051 mM for 3-hydroxyethyl-7-nitro-1,2,3,4-tetrahydroisoquinoline (pH 8.0); 0.00051 mM for 3-ethyl-N-(2,2,2-trifluoroethyl)-1,2,3,4-tetrahydroisoquinoline-7-sulfonamide (pH 8.0, 37°C); 0.00053 mM for 7-nitro-3-propyl-1,2,3,4-tetrahydroisoquinoline (pH 8.0, 37°C); 0.00082 mM for 3-(fluoromethyl)-1,2,3,4-tetrahydroisoquinoline (pH 8.0, 37°C); 0.00092 mM for 3-propyl-N-(2,2,2-trifluoroethyl)-1,2,3,4-tetrahydroisoquinoline-7-sulfonamide (pH 8.0, 37°C); 0.0014 mM for 3-hydroxypropyl-7-nitro-1,2,3,4-tetrahydroisoquinoline (pH 8.0); 0.0014 mM for 3-methyl-1,2,3,4-tetrahydroisoquinoline (pH 8.0, 37°C); 0.0017 mM for 7-bromo-3-hydroxypropyl-1,2,3,4-tetrahydroisoquinoline (pH 8.0); 0.0018 mM for 3-ethyl-1,2,3,4-tetrahydroisoquinoline-7-sulfonamide (pH 8.0, 37°C); 0.0044 mM for 7-bromo-3-isopropyl-1,2,3,4-tetrahydroisoquinoline (pH 8.0, 37°C); 0.0046 mM for 3-isopropyl-7-nitro-1,2,3,4-tetrahydroisoquinoline (pH 8.0, 37°C); 0.0066 mM for 3-butyl-7-nitro-1,2,3,4-tetrahydroisoquinoline (pH 8.0, 37°C); 0.0076 mM for 7-bromo-3-butyl-1,2,3,4-tetrahydroisoquinoline (pH 8.0, 37°C); 0.0098 mM for 7-nitro-3-pentyl-1,2,3,4-tetrahydroisoquinoline (pH 8.0, 37°C); 0.011 mM for 7-bromo-3-pentyl-1,2,3,4-tetrahydroisoquinoline (pH 8.0, 37°C)
Crystal structure: in complex with inhibitors 3-hydroxymethyl-7-nitro-1,2,3,4-tetrahydroisoquinoline, 7-bromo-3-hydroxymethyl-1,2,3,4-tetrahydroisoquinoline, 3-hydroxyethyl-7-nitro-1,2,3,4-tetrahydroisoquinoline, 3-hydroxypropyl-7-nitro-1,2,3,4-tetrahydroisoquinoline